Caption: Pathological tau species chronically activate PERK leading to long-term reduction of protein synthesis via p-eIF2α. Chronic reduction of synaptic proteins causes neuronal dysfunction, which contributes to symptomatology in neurodegenerative disorders. Sustained levels of pPERK activate pro-apoptotic cascades downstream. Other downstream targets of the PERK pathway are identified to act on tau pathologically, such as GSK3β, caspase-3, and phosphorylate tau directly. Abbreviations: pTau: hyperphosphorylated tau; cTau: caspase-cleaved tau; PERK: protein kinase R-like ER kinase; eIF2α: eukaryotic initiation factor 2α; GSK3β: glycogen synthase kinase β.
Paper: PERK-Opathies: An Endoplasmic Reticulum Stress Mechanism Underlying Neurodegeneration. Michelle C. Bell, et al. Curr Alzheimer Res. 2016;13(2):150-163. PMC6542591, F2
Pathway figure: PERK is a bimodal mediator of tau toxicity
